Organism: Homo sapiens
Source: DIANA-TarBase

Experimentally supported targets (55):
- CDK17 (cyclin dependent kinase 17)
- TPI1 (triosephosphate isomerase 1)
- DYNC1LI2 (dynein cytoplasmic 1 light intermediate chain 2)
- ARHGEF40 (Rho guanine nucleotide exchange factor 40)
- KBTBD2 (kelch repeat and BTB domain containing 2)
- TNPO1 (transportin 1)
- DDX6 (DEAD-box helicase 6)
- FBXL5 (F-box and leucine rich repeat protein 5)
- HNRNPH1 (heterogeneous nuclear ribonucleoprotein H1)
- CKB (creatine kinase B)
- RASSF8 (Ras association domain family member 8)
- ACTR3 (actin related protein 3)
- IREB2 (iron responsive element binding protein 2)
- SMARCD1 (SWI/SNF related BAF chromatin remodeling complex subunit D1)
- SLC7A11 (solute carrier family 7 member 11)
- WTAP (WT1 associated protein)
- POU2F2 (POU class 2 homeobox 2)
- LMNB1 (lamin B1)
- LUM (lumican)
- MTFMT (mitochondrial methionyl-tRNA formyltransferase)
- ZNF462 (zinc finger protein 462)
- CSNK1A1 (casein kinase 1 alpha 1)
- TXNRD1 (thioredoxin reductase 1)
- ATXN10 (ataxin 10)
- KCMF1 (potassium channel modulatory factor 1)
- MKI67 (marker of proliferation Ki-67)
- DUSP10 (dual specificity phosphatase 10)
- SHB (SH2 domain containing adaptor protein B)
- UBE2B (ubiquitin conjugating enzyme E2 B)
- UGCG (UDP-glucose ceramide glucosyltransferase)
- GSK3B (glycogen synthase kinase 3 beta)
- TBL1XR1 (TBL1X/Y related 1)
- OSGIN2 (oxidative stress induced growth inhibitor family member 2)
- SHMT2 (serine hydroxymethyltransferase 2)
- FGFR1 (fibroblast growth factor receptor 1)
- MSH6 (mutS homolog 6)
- ATP2B1 (ATPase plasma membrane Ca2+ transporting 1)
- PURA (purine rich element binding protein A)
- KLC1 (kinesin light chain 1)
- GNAI2 (G protein subunit alpha i2)
- SLC35H1 (solute carrier family 35 member H1)
- WNT5A (Wnt family member 5A)
- TRIP12 (thyroid hormone receptor interactor 12)
- MRPL3 (mitochondrial ribosomal protein L3)
- SEC61A1 (SEC61 translocon subunit alpha 1)
- DDX46 (DEAD-box helicase 46)
- DAB2 (DAB adaptor protein 2)
- GART (phosphoribosylglycinamide formyltransferase, phosphoribosylglycinamide synthetase, phosphoribosylaminoimidazole synthetase)
- DHX8 (DEAH-box helicase 8)
- CCNJ (cyclin J)
- GJA1 (gap junction protein alpha 1)
- GABARAPL2 (GABA type A receptor associated protein like 2)
- GPAM (glycerol-3-phosphate acyltransferase, mitochondrial)
- CDC50A (cell division cycle 50 P4-ATPase accessory subunit A)
- KDELR2 (KDEL endoplasmic reticulum protein retention receptor 2)

microRNA: hsa-miR-935
